Carbon Tetrachloride (part 3 of 15)
Mus musculus, Comparative Toxicogenomics Database, MeSH D002251

- Artesunate inhibits the reaction [Carbon Tetrachloride results in increased expression of ACTA2 protein] (PMID 30551460)
- ATM protein inhibits the reaction [Carbon Tetrachloride results in increased expression of ACTA2 protein] (PMID 36526012)
- Bee Venoms inhibits the reaction [Carbon Tetrachloride results in increased expression of ACTA2] (PMID 20821823)
- Bezafibrate inhibits the reaction [Carbon Tetrachloride results in increased expression of ACTA2 mRNA] (PMID 40024562)
- Bezafibrate inhibits the reaction [Carbon Tetrachloride results in increased expression of ACTA2 protein] (PMID 40024562)
- calcipotriene promotes the reaction [Carbon Tetrachloride results in increased expression of ACTA2 mRNA] (PMID 38992766)
- [Carbon Tetrachloride co-treated with Cadmium] results in increased expression of ACTA2 protein (PMID 33866181)
- Carbon Tetrachloride deficiency inhibits the reaction [Carbon Tetrachloride results in increased expression of ACTA2 mRNA] (PMID 27396813)
- Carbon Tetrachloride deficiency inhibits the reaction [Carbon Tetrachloride results in increased expression of ACTA2 protein] (PMID 27396813)
- Chlordecone promotes the reaction [Carbon Tetrachloride results in increased expression of ACTA2 protein] (PMID 26853152)
- chrysin inhibits the reaction [Carbon Tetrachloride results in increased expression of ACTA2 mRNA] (PMID 26297989)
- Colchicine inhibits the reaction [Carbon Tetrachloride results in increased expression of ACTA2 mRNA] (PMID 37573684)
- Colchicine inhibits the reaction [Carbon Tetrachloride results in increased expression of ACTA2 protein] (PMID 37573684)
- cryptotanshinone inhibits the reaction [Carbon Tetrachloride results in increased expression of ACTA2 protein] (PMID 38936533)
- cucurbitacin B inhibits the reaction [Carbon Tetrachloride results in increased expression of ACTA2 mRNA] (PMID 29250925)
- CXCL14 mRNA promotes the reaction [Carbon Tetrachloride results in increased expression of ACTA2 protein] (PMID 33069761)
- delphinidin inhibits the reaction [Carbon Tetrachloride results in increased expression of ACTA2 protein] (PMID 20371262)
- [Dietary Fats co-treated with Carbon Tetrachloride] results in increased expression of ACTA2 protein (PMID 35745142)
- epigallocatechin gallate inhibits the reaction [Carbon Tetrachloride results in increased expression of ACTA2 mRNA] (PMID 20438794)
- ESRRG protein affects the reaction [Carbon Tetrachloride results in increased expression of ACTA2 mRNA] (PMID 34191077)
- [Ethanol co-treated with Carbon Tetrachloride co-treated with 4-O-methylhonokiol] results in increased expression of ACTA2 mRNA (PMID 28689299)
- FOXF1 protein affects the reaction [Carbon Tetrachloride results in increased expression of ACTA2 protein] (PMID 12500195)
- FRMD6-AS1 protein promotes the reaction [Carbon Tetrachloride results in increased expression of ACTA2 protein] (PMID 38558500)
- fuzheng huayu inhibits the reaction [Carbon Tetrachloride results in increased expression of ACTA2 mRNA] (PMID 38042390)
- fuzheng huayu inhibits the reaction [Carbon Tetrachloride results in increased expression of ACTA2 protein] (PMID 37003405, 38042390)
- ganoderic acid A inhibits the reaction [Carbon Tetrachloride results in increased expression of ACTA2 protein] (PMID 34029542)
- GANT 61 inhibits the reaction [Carbon Tetrachloride results in increased expression of ACTA2 protein] (PMID 31816328)
- ginkgolide A inhibits the reaction [Carbon Tetrachloride results in increased expression of ACTA2 protein] (PMID 31697926)
- Glatiramer Acetate inhibits the reaction [Carbon Tetrachloride results in increased expression of ACTA2 mRNA] (PMID 17038628)
- GPR137B-PS mRNA promotes the reaction [Carbon Tetrachloride results in increased expression of ACTA2 protein] (PMID 33069761)
- GSK5182 inhibits the reaction [Carbon Tetrachloride results in increased expression of ACTA2 mRNA] (PMID 34191077)
- GSK5182 inhibits the reaction [Carbon Tetrachloride results in increased expression of ACTA2 protein] (PMID 34191077)
- HAS3 protein affects the reaction [Carbon Tetrachloride results in increased expression of ACTA2 mRNA] (PMID 27042213)
- hemistepsin inhibits the reaction [Carbon Tetrachloride results in increased expression of ACTA2 mRNA] (PMID 31830547)
- hemistepsin inhibits the reaction [Carbon Tetrachloride results in increased expression of ACTA2 protein] (PMID 31830547)
- HGF protein affects the reaction [Carbon Tetrachloride results in increased expression of ACTA2 protein] (PMID 17976157)
- HIF1A protein affects the reaction [Carbon Tetrachloride results in increased expression of ACTA2 mRNA] (PMID 24639359)
- HIF1A protein affects the reaction [Carbon Tetrachloride results in increased expression of ACTA2 protein] (PMID 24639359)
- IDO2 gene mutant form inhibits the reaction [Carbon Tetrachloride results in increased expression of ACTA2 mRNA] (PMID 32289347)
- IL10 protein inhibits the reaction [Carbon Tetrachloride results in increased expression of ACTA2 protein] (PMID 16539848)
- Ivermectin inhibits the reaction [Carbon Tetrachloride results in increased expression of ACTA2 mRNA] (PMID 36555680)
- Ivermectin inhibits the reaction [Carbon Tetrachloride results in increased expression of ACTA2 protein] (PMID 36555680)
- (+)-JQ1 compound inhibits the reaction [Carbon Tetrachloride results in increased expression of ACTA2 mRNA] (PMID 26644586)
- JUND gene mutant form inhibits the reaction [Carbon Tetrachloride results in increased expression of ACTA2 protein] (PMID 17133482)
- LEP protein promotes the reaction [Carbon Tetrachloride results in increased expression of ACTA2 protein] (PMID 11481614)
- LGALS3 gene mutant form inhibits the reaction [Carbon Tetrachloride results in increased expression of ACTA2 mRNA] (PMID 16549783)
- LGALS3 gene mutant form inhibits the reaction [Carbon Tetrachloride results in increased expression of ACTA2 protein] (PMID 16549783)
- Luteolin inhibits the reaction [Carbon Tetrachloride results in increased expression of ACTA2 protein] (PMID 19747501)
- lycorine inhibits the reaction [Carbon Tetrachloride results in increased expression of ACTA2 mRNA] (PMID 38925513)
- lycorine inhibits the reaction [Carbon Tetrachloride results in increased expression of ACTA2 protein] (PMID 38925513)
- mangostin inhibits the reaction [Carbon Tetrachloride results in increased expression of ACTA2 protein] (PMID 30502394)
- MGLL protein affects the reaction [Carbon Tetrachloride results in increased expression of ACTA2 mRNA] (PMID 30301768)
- MGLL protein affects the reaction [Carbon Tetrachloride results in increased expression of ACTA2 protein] (PMID 30301768)
- MICAL2 mRNA promotes the reaction [Carbon Tetrachloride results in increased expression of ACTA2 protein] (PMID 32659284)
- MIR203 mRNA inhibits the reaction [Carbon Tetrachloride results in increased expression of ACTA2 protein] (PMID 32659284)
- MMP9 protein inhibits the reaction [Carbon Tetrachloride results in increased expression of ACTA2 protein] (PMID 16507762)
- MMP9 protein mutant form inhibits the reaction [Carbon Tetrachloride results in increased expression of ACTA2 protein] (PMID 16507762)
- myricitrin inhibits the reaction [Carbon Tetrachloride results in increased expression of ACTA2 protein] (PMID 25656916)
- NAMPT protein affects the reaction [Carbon Tetrachloride affects the expression of ACTA2 mRNA] (PMID 34752167)
- NFE2L2 protein promotes the reaction [tetramethylpyrazine inhibits the reaction [Carbon Tetrachloride results in increased expression of ACTA2 mRNA]] (PMID 27477297)
- NFE2L2 protein promotes the reaction [tetramethylpyrazine inhibits the reaction [Carbon Tetrachloride results in increased expression of ACTA2 protein]] (PMID 27477297)
- Nicotine promotes the reaction [Carbon Tetrachloride results in increased expression of ACTA2 mRNA] (PMID 33640489)
- Nicotine promotes the reaction [Carbon Tetrachloride results in increased expression of ACTA2 protein] (PMID 33640489)
- NPLC 0393 inhibits the reaction [Carbon Tetrachloride results in increased expression of ACTA2 protein] (PMID 21151953)
- Oleanolic Acid analog inhibits the reaction [Carbon Tetrachloride results in increased expression of ACTA2 mRNA] (PMID 17922224)
- Pioglitazone inhibits the reaction [Carbon Tetrachloride results in increased expression of ACTA2 protein] (PMID 15052691)
- POMC protein inhibits the reaction [Carbon Tetrachloride results in increased expression of ACTA2 protein] (PMID 16508911)
- PPIC protein affects the reaction [Carbon Tetrachloride results in increased expression of ACTA2 protein] (PMID 34224798)
- pregna-4,17-diene-3,16-dione inhibits the reaction [alisol B 23-acetate inhibits the reaction [Carbon Tetrachloride results in increased expression of ACTA2 protein]] (PMID 37573684)
- puerarin inhibits the reaction [Carbon Tetrachloride results in increased expression of ACTA2 protein] (PMID 27318789)
- Quercetin inhibits the reaction [Carbon Tetrachloride results in increased expression of ACTA2 mRNA] (PMID 27601294)
- Quercetin inhibits the reaction [Carbon Tetrachloride results in increased expression of ACTA2 protein] (PMID 27601294)
- RDH13 protein promotes the reaction [Carbon Tetrachloride results in increased expression of ACTA2 protein] (PMID 27865848)
- Reserpine inhibits the reaction [Carbon Tetrachloride results in increased expression of ACTA2 mRNA] (PMID 39800144)
- Reserpine inhibits the reaction [Carbon Tetrachloride results in increased expression of ACTA2 protein] (PMID 39800144)
- S1PR2 protein affects the reaction [Carbon Tetrachloride results in increased expression of ACTA2 mRNA] (PMID 17341687)
- SHC1 protein promotes the reaction [Carbon Tetrachloride results in increased expression of ACTA2 protein] (PMID 32659284)
- Silymarin inhibits the reaction [Carbon Tetrachloride results in increased expression of ACTA2 mRNA] (PMID 26297989, 29250925, 39800144)
- Silymarin inhibits the reaction [Carbon Tetrachloride results in increased expression of ACTA2 protein] (PMID 39800144)
- Sirolimus inhibits the reaction [Carbon Tetrachloride results in increased expression of ACTA2 protein] (PMID 35405287)
- stattic inhibits the reaction [Carbon Tetrachloride results in increased expression of ACTA2 protein] (PMID 38936533)
- STF 083010 inhibits the reaction [Carbon Tetrachloride results in increased expression of ACTA2 protein] (PMID 30538632)
- Taurine inhibits the reaction [Carbon Tetrachloride results in increased expression of ACTA2 protein] (PMID 36310519)
- [Tetrachlorodibenzodioxin co-treated with Carbon Tetrachloride] results in increased expression of ACTA2 mRNA (PMID 27693115)
- [Tetrachlorodibenzodioxin co-treated with Carbon Tetrachloride] results in increased expression of ACTA2 protein (PMID 27693115)
- tetramethylpyrazine inhibits the reaction [Carbon Tetrachloride results in increased expression of ACTA2 mRNA] (PMID 27477297)
- tetramethylpyrazine inhibits the reaction [Carbon Tetrachloride results in increased expression of ACTA2 protein] (PMID 27477297)
- TGFB1 affects the reaction [Carbon Tetrachloride results in increased expression of ACTA2 protein] (PMID 16579972)
- tianhuang inhibits the reaction [Carbon Tetrachloride results in increased expression of ACTA2 mRNA] (PMID 38042390)
- TUG1 protein affects the reaction [Carbon Tetrachloride results in increased expression of ACTA2 mRNA] (PMID 37582412)
- TUG1 protein affects the reaction [Carbon Tetrachloride results in increased expression of ACTA2 protein] (PMID 37582412)
- Ursolic Acid inhibits the reaction [Carbon Tetrachloride results in increased expression of ACTA2 mRNA] (PMID 39500482)
- Ursolic Acid inhibits the reaction [Carbon Tetrachloride results in increased expression of ACTA2 protein] (PMID 39500482)
- Verteporfin inhibits the reaction [calcipotriene promotes the reaction [Carbon Tetrachloride results in increased expression of ACTA2 mRNA]] (PMID 38992766)
- Vildagliptin inhibits the reaction [Carbon Tetrachloride results in increased expression of ACTA2 protein] (PMID 32956689)
- Vitamin D inhibits the reaction [Carbon Tetrachloride results in increased expression of ACTA2 mRNA] (PMID 33309619)
- Vitamin D inhibits the reaction [Carbon Tetrachloride results in increased expression of ACTA2 protein] (PMID 33309619)
- VWF gene mutant form inhibits the reaction [Carbon Tetrachloride results in increased expression of ACTA2 mRNA] (PMID 28527913)
- VWF gene mutant form inhibits the reaction [Carbon Tetrachloride results in increased expression of ACTA2 protein] (PMID 28527913)
- [Carbon Tetrachloride co-treated with Ethanol] results in increased expression of ADAM12 mRNA (PMID 30517762)
- [Carbon Tetrachloride co-treated with Ethanol] results in increased expression of ADAM15 mRNA (PMID 30517762)
- ADAM8 protein affects the reaction [Carbon Tetrachloride results in increased expression of CYP1A2 mRNA] (PMID 24646716)
- ADAM8 protein affects the reaction [Carbon Tetrachloride results in increased expression of CYP1A2 protein] (PMID 24646716)
- ADAM8 protein affects the reaction [Carbon Tetrachloride results in increased expression of GPT protein] (PMID 24646716)
- ADAM8 protein affects the reaction [Carbon Tetrachloride results in increased expression of PCNA mRNA] (PMID 24646716)
- ADAM8 protein affects the reaction [Carbon Tetrachloride results in increased expression of PCNA protein] (PMID 24646716)
- ADAM8 protein affects the reaction [Carbon Tetrachloride results in increased expression of VEGFA mRNA] (PMID 24646716)
- ADAM8 protein affects the reaction [Carbon Tetrachloride results in increased expression of VEGFA protein] (PMID 24646716)
- [Carbon Tetrachloride co-treated with Ethanol] results in increased expression of ADAM8 mRNA (PMID 30517762)
- [Carbon Tetrachloride co-treated with Ethanol] results in increased expression of ADAMTS1 mRNA (PMID 30517762)
- [Carbon Tetrachloride co-treated with Ethanol] results in increased expression of ADAMTS10 mRNA (PMID 30517762)
- [Carbon Tetrachloride co-treated with Ethanol] results in increased expression of ADAMTS12 mRNA (PMID 30517762)
- [Carbon Tetrachloride co-treated with Ethanol] results in increased expression of ADAMTS15 mRNA (PMID 30517762)
- [Carbon Tetrachloride co-treated with Ethanol] results in increased expression of ADAMTS2 mRNA (PMID 30517762)
- [Carbon Tetrachloride co-treated with Ethanol] results in increased expression of ADAMTS4 mRNA (PMID 30517762)
- [Carbon Tetrachloride co-treated with Ethanol] results in increased expression of ADAMTS5 mRNA (PMID 30517762)
- [Carbon Tetrachloride co-treated with Ethanol] results in increased expression of ADCY7 mRNA (PMID 30517762)
- [Carbon Tetrachloride co-treated with Cadmium] results in increased expression of ADGRE1 protein (PMID 33866181)
- MGLL protein affects the reaction [Carbon Tetrachloride results in increased expression of ADGRE1 mRNA] (PMID 30301768)
- TBXA2R protein affects the reaction [Carbon Tetrachloride results in increased expression of ADGRE1 mRNA] (PMID 22206755)
- TBXA2R protein affects the reaction [Carbon Tetrachloride results in increased expression of ADGRE1 protein] (PMID 22206755)
- Carbon Tetrachloride results in decreased expression of and results in decreased activity of ADH1 protein (PMID 31870920)
- ADIPOQ protein affects the reaction [Carbon Tetrachloride results in increased expression of CCN2 mRNA] (PMID 14724832)
- ADIPOQ protein affects the reaction [Carbon Tetrachloride results in increased expression of TGFB1 mRNA] (PMID 14724832)
- ADORA2A gene mutant form results in decreased susceptibility to Carbon Tetrachloride (PMID 16783407)
- [Carbon Tetrachloride co-treated with Ethanol] results in decreased expression of ADRB3 mRNA (PMID 30517762)
- [Carbon Tetrachloride co-treated with Cadmium] results in increased expression of AFP protein (PMID 33866181)
- Diethylnitrosamine promotes the reaction [Carbon Tetrachloride results in increased expression of AFP mRNA] (PMID 23288052)
- AFR2 protein affects the reaction [Carbon Tetrachloride results in increased expression of GPC3 mRNA] (PMID 17668883)
- AGTR1A protein affects the reaction [Carbon Tetrachloride results in increased expression of TGFB1 mRNA] (PMID 12890498)
- AGTR2 gene mutant form promotes the reaction [Carbon Tetrachloride results in increased expression of TGFB1 mRNA] (PMID 16774739)
- AGTR2 gene mutant form results in increased susceptibility to Carbon Tetrachloride (PMID 16774739)
- [Diethylnitrosamine co-treated with Carbon Tetrachloride] results in decreased expression of AHCY mRNA (PMID 29127188)
- Carbon Tetrachloride affects the localization of and results in increased activity of AHR protein (PMID 32289347)
- IDO2 gene mutant form inhibits the reaction [Carbon Tetrachloride affects the localization of and results in increased activity of AHR protein] (PMID 32289347)
- [Carbon Tetrachloride co-treated with Ethanol] results in increased expression of AIM2 mRNA (PMID 30517762)
- [Carbon Tetrachloride co-treated with Ethanol] results in increased expression of AK1 mRNA (PMID 30517762)
- [PANX1 protein co-treated with Carbon Tetrachloride] affects the expression of AKR1E1 mRNA (PMID 29987408)
- ANXA6 mRNA affects the reaction [Carbon Tetrachloride results in increased phosphorylation of AKT1 protein] (PMID 35483553)
- Colchicine inhibits the reaction [Carbon Tetrachloride results in increased phosphorylation of AKT1 protein] (PMID 38348705)
- fuzheng huayu inhibits the reaction [Carbon Tetrachloride results in increased phosphorylation of AKT1 protein] (PMID 37003405)
- lycorine inhibits the reaction [Carbon Tetrachloride results in increased phosphorylation of AKT1 protein] (PMID 38925513)
- obeticholic acid inhibits the reaction [Carbon Tetrachloride results in increased phosphorylation of AKT1 protein] (PMID 27865854)
- tanshinone inhibits the reaction [Carbon Tetrachloride results in increased phosphorylation of AKT1 protein] (PMID 38348705)
- [Carbon Tetrachloride co-treated with Phenobarbital] results in increased expression of ALB protein (PMID 16233854)
- ginkgolide A inhibits the reaction [Carbon Tetrachloride results in decreased expression of ALB protein] (PMID 31697926)
- puerarin inhibits the reaction [Carbon Tetrachloride results in decreased expression of ALB protein] (PMID 27318789)
- [Carbon Tetrachloride co-treated with Ethanol] results in increased expression of ALCAM mRNA (PMID 30517762)
- Carbon Tetrachloride results in decreased expression of and results in decreased activity of ALDH2 protein (PMID 31870920)
- PTGS1 gene mutant form promotes the reaction [Carbon Tetrachloride results in increased expression of ALOX5 protein] (PMID 25432964)
- SC 560 promotes the reaction [Carbon Tetrachloride results in increased expression of ALOX5 protein] (PMID 25432964)
- [Carbon Tetrachloride co-treated with Ethanol] results in increased expression of ALOX5AP mRNA (PMID 30517762)
- alisol B 23-acetate inhibits the reaction [Carbon Tetrachloride results in increased activity of ALPL protein] (PMID 37573684)
- caffeic acid phenethyl ester inhibits the reaction [Carbon Tetrachloride results in increased activity of ALPL protein] (PMID 18436364)
- Colchicine inhibits the reaction [Carbon Tetrachloride results in increased activity of ALPL protein] (PMID 37573684)
- pregna-4,17-diene-3,16-dione inhibits the reaction [alisol B 23-acetate inhibits the reaction [Carbon Tetrachloride results in increased activity of ALPL protein]] (PMID 37573684)
- PLG gene mutant form promotes the reaction [Carbon Tetrachloride results in increased expression of AMY2A5 mRNA] (PMID 16006527)
- [Carbon Tetrachloride co-treated with Ethanol] results in decreased expression of ANG mRNA (PMID 30517762)
- [calcipotriene co-treated with Verteporfin] promotes the reaction [Carbon Tetrachloride results in increased expression of ANKRD1 mRNA] (PMID 38992766)
- calcipotriene promotes the reaction [Carbon Tetrachloride results in increased expression of ANKRD1 mRNA] (PMID 38992766)
- Verteporfin promotes the reaction [Carbon Tetrachloride results in increased expression of ANKRD1 mRNA] (PMID 38992766)
- [Carbon Tetrachloride co-treated with Ethanol] results in increased expression of ANO1 mRNA (PMID 30517762)
- [Carbon Tetrachloride co-treated with Ethanol] results in increased expression of ANXA1 mRNA (PMID 30517762)
- ANXA6 mRNA affects the reaction [Carbon Tetrachloride results in increased expression of COL1A2 protein] (PMID 35483553)
- ANXA6 mRNA affects the reaction [Carbon Tetrachloride results in increased expression of COL3A1 protein] (PMID 35483553)
- GANT 61 inhibits the reaction [Carbon Tetrachloride results in increased expression of AREG mRNA] (PMID 32996673)
- ARRB2 protein affects the reaction [Carbon Tetrachloride results in increased expression of KDR protein] (PMID 39197505)
- ARRB2 protein affects the reaction [Carbon Tetrachloride results in increased expression of PDGFB protein] (PMID 39197505)
- ARRB2 protein affects the reaction [Carbon Tetrachloride results in increased expression of PECAM1 protein] (PMID 39197505)
- ARRB2 protein affects the reaction [Carbon Tetrachloride results in increased expression of VEGFA protein] (PMID 39197505)
- 1-trifluoromethoxyphenyl-3-(1-propionylpiperidine-4-yl)urea inhibits the reaction [Carbon Tetrachloride results in increased expression of ATF4 mRNA] (PMID 25827057)
- 1-trifluoromethoxyphenyl-3-(1-propionylpiperidine-4-yl)urea inhibits the reaction [Carbon Tetrachloride results in increased expression of ATF6 mRNA] (PMID 25827057)
- ATG5 protein inhibits the reaction [curcumol inhibits the reaction [Carbon Tetrachloride results in increased activity of GPT protein]] (PMID 33549628)
- ATG5 protein inhibits the reaction [curcumol inhibits the reaction [Carbon Tetrachloride results in increased expression of CD34 protein]] (PMID 33549628)
- ATG5 protein inhibits the reaction [curcumol inhibits the reaction [Carbon Tetrachloride results in increased expression of KDR protein]] (PMID 33549628)
- ATG5 protein inhibits the reaction [curcumol inhibits the reaction [Carbon Tetrachloride results in increased expression of PECAM1 protein]] (PMID 33549628)
- ATG5 protein inhibits the reaction [curcumol inhibits the reaction [Carbon Tetrachloride results in increased expression of VEGFA protein]] (PMID 33549628)
- ATG5 protein inhibits the reaction [curcumol inhibits the reaction [Carbon Tetrachloride results in increased expression of VWF protein]] (PMID 33549628)
- ATG5 protein promotes the reaction [Carbon Tetrachloride results in increased activity of GPT protein] (PMID 33549628)
- ATG5 protein promotes the reaction [Carbon Tetrachloride results in increased expression of CD34 protein] (PMID 33549628)
- ATG5 protein promotes the reaction [Carbon Tetrachloride results in increased expression of KDR protein] (PMID 33549628)
- ATG5 protein promotes the reaction [Carbon Tetrachloride results in increased expression of PECAM1 protein] (PMID 33549628)
- ATG5 protein promotes the reaction [Carbon Tetrachloride results in increased expression of VEGFA protein] (PMID 33549628)
- ATG5 protein promotes the reaction [Carbon Tetrachloride results in increased expression of VWF protein] (PMID 33549628)
- [TRP53BP2 protein affects the susceptibility to Carbon Tetrachloride] which affects the expression of ATG5 protein (PMID 31513885)
- [TRP53BP2 protein affects the susceptibility to Carbon Tetrachloride] which affects the expression of ATG7 protein (PMID 31513885)
- ATM mRNA inhibits the reaction [Carbon Tetrachloride results in increased expression of and results in increased secretion of TGFB1 protein] (PMID 36526012)
- ATM protein inhibits the reaction [Carbon Tetrachloride results in increased activity of GPT protein] (PMID 36526012)
- ATM protein inhibits the reaction [Carbon Tetrachloride results in increased expression of BAX protein] (PMID 36526012)
- ATM protein inhibits the reaction [Carbon Tetrachloride results in increased expression of MKI67 protein] (PMID 36526012)
- ATM protein inhibits the reaction [Carbon Tetrachloride results in increased phosphorylation of H2AX protein] (PMID 36526012)
- ATM protein promotes the reaction [Carbon Tetrachloride results in increased expression of BCL2 protein] (PMID 36526012)
- ATM protein promotes the reaction [Carbon Tetrachloride results in increased phosphorylation of CDC25A protein] (PMID 36526012)
- ATM protein promotes the reaction [Carbon Tetrachloride results in increased phosphorylation of CDC25C protein] (PMID 36526012)
- ATM protein promotes the reaction [Carbon Tetrachloride results in increased phosphorylation of CHEK2 protein] (PMID 36526012)
- Carbidopa inhibits the reaction [Carbon Tetrachloride results in decreased expression of ATP6 protein] (PMID 35202708)
- Carbidopa promotes the reaction [sarpogrelate inhibits the reaction [Carbon Tetrachloride results in decreased expression of ATP6 protein]] (PMID 35202708)
- sarpogrelate inhibits the reaction [Carbon Tetrachloride results in decreased expression of ATP6 protein] (PMID 35202708)
- sarpogrelate promotes the reaction [Carbidopa inhibits the reaction [Carbon Tetrachloride results in decreased expression of ATP6 protein]] (PMID 35202708)
- [Carbon Tetrachloride co-treated with Ethanol] results in increased expression of ATP8A1 mRNA (PMID 30517762)
- [Carbon Tetrachloride co-treated with Ethanol] results in increased expression of AURKA mRNA (PMID 30517762)
- [PANX1 protein co-treated with Carbon Tetrachloride] affects the expression of AURKA mRNA (PMID 29987408)
- PLG gene mutant form promotes the reaction [Carbon Tetrachloride results in increased expression of AURKA mRNA] (PMID 16006527)
- [PANX1 protein co-treated with Carbon Tetrachloride] affects the expression of AVPR1A mRNA (PMID 29987408)
- [Carbon Tetrachloride co-treated with Ethanol] results in increased expression of AXL mRNA (PMID 30517762)
- Lipids inhibits the reaction [Carbon Tetrachloride results in increased expression of BAD protein] (PMID 25445725)
- [Carbon Tetrachloride co-treated with Ethanol] results in decreased expression of BAG4 mRNA (PMID 30517762)
- Dinoprostone inhibits the reaction [PTGS1 gene mutant form promotes the reaction [Carbon Tetrachloride results in increased expression of BAK1 protein]] (PMID 25432964)
- Flavonoids inhibits the reaction [Carbon Tetrachloride results in increased expression of BAK1 protein] (PMID 23279844)
- Plant Extracts inhibits the reaction [Carbon Tetrachloride results in increased expression of BAK1 protein] (PMID 23279844)
- PTGS1 gene mutant form promotes the reaction [Carbon Tetrachloride results in increased expression of BAK1 protein] (PMID 25432964)
- SC 560 promotes the reaction [Carbon Tetrachloride results in increased expression of BAK1 protein] (PMID 25432964)
- AK-1 compound inhibits the reaction [Carbon Tetrachloride results in increased expression of BAX protein] (PMID 32063085)
- Carbidopa inhibits the reaction [Carbon Tetrachloride results in increased expression of BAX protein] (PMID 35202708)
- Carbidopa promotes the reaction [sarpogrelate inhibits the reaction [Carbon Tetrachloride results in increased expression of BAX protein]] (PMID 35202708)
- cucurbitacin B inhibits the reaction [Carbon Tetrachloride results in decreased expression of BAX mRNA] (PMID 29250925)
- Flavonoids inhibits the reaction [Carbon Tetrachloride results in increased expression of BAX mRNA] (PMID 23279844)
- Lipids inhibits the reaction [Carbon Tetrachloride results in increased expression of BAX protein] (PMID 25445725)
- Plant Extracts inhibits the reaction [Carbon Tetrachloride results in increased expression of BAX mRNA] (PMID 23279844, 23994094)
- PPARD protein affects the reaction [Carbon Tetrachloride results in increased expression of BAX mRNA] (PMID 18038451)
- Rutin inhibits the reaction [Carbon Tetrachloride results in increased expression of BAX protein] (PMID 29522708)
- ruxolitinib inhibits the reaction [Carbon Tetrachloride results in increased expression of BAX protein] (PMID 24973641)
- Saponins inhibits the reaction [Carbon Tetrachloride results in increased expression of BAX mRNA] (PMID 23994094)
